# C1b-C1c:*-O1a:C1a+C1y-C1a+C1y
KEGG reaction class RC01525 (atom-type changes at the reaction centre, the different atoms and the matched atoms)

## Substrate-product pairs
* 10-Deoxymethymycin / Neomethymycin
* Narbomycin / Neopikromycin
* OA-6129 B2 / OA-6129 A
* C20819 / 2,3-Dihydrothienamycin

## Reactions
* 10-Deoxymethymycin + 2 Reduced ferredoxin + Oxygen + 2 H+ <=> Neomethymycin + 2 Oxidized ferredoxin + H2O (R06462)
* Narbomycin + 2 Reduced ferredoxin + 2 H+ + Oxygen <=> Neopikromycin + 2 Oxidized ferredoxin + H2O (R10626)
* OA-6129 A + 2-Oxoglutarate + Oxygen <=> OA-6129 B2 + Succinate + CO2 (R10735)
* C20819 <=> 2,3-Dihydrothienamycin (R10739)

## Pathways
* Carbapenem biosynthesis (rn00332)
* Biosynthesis of 12-, 14- and 16-membered macrolides (rn00522)
* Biosynthesis of secondary metabolites (rn01110)

## Orthologs
* pikromycin synthase [EC:1.14.15.33] (K16006)
* 2-oxoglutarate-dependent dioxygenase [EC:1.14.20.-] (K18562)
